Candidate Homo sapiens genes, from OCR of the figure and alias matching: RHOA, ROCK2, BDNF

Caption: A proposed mechanism of the p75NTR as a mediator of synaptic changes during SD. This diagram depicts the signaling pathway by p75NTR in mediating LTP and associative memory impairment after sleep loss. SD increases PDE4A5 level and this protein can interact directly with p75NTR, which leads to a reduced level of cAMP. Moreover, SD also decreases ERK1/2 activity. Both cAMP and ERK pathways are important in regulating gene expression at the transcriptional level via CREB, which promotes upregulation of expression of proteins, for example BDNF that will consolidate labile memories into long-term memories. Both CREB and BDNF levels are decreased in SD. The BDNF and TrkB receptor have been shown to be involved in STC process, which is critical for memory consolidation, are impaired during SD. In addition, SD modulates the cAMP-PKA-LIMK1 pathway. Modulation of this pathway increases the activity of cofilin, which leads to loss of spine density. SD also increases RhoA level leading to an increase in ROCK2 activity, which has been implicated in regulating spine density. As a whole, p75NTR mediates PDE4A5-cAMP–CREB-BDNF, cAMP-PKA-LIMK1-cofilin, and RhoA-ROCK2 pathways, which eventually lead to changes in both functional and structural plasticity. As a consequence, LTP and associative memory are impaired after sleep loss. Red arrow indicates increases. Green arrow indicates decreases.
Paper: The p75 Neurotrophin Receptor Is an Essential Mediator of Impairments in Hippocampal-Dependent Associative Plasticity and Memory Induced by Sleep Deprivation. Lik-Wei Wong, et al. J Neurosci. 2019 Jul 10;39(28):5452-5465. PMC6616296, F10
Pathway figure: Proposed mechanism of the p75NTR as a mediator of synaptic changes during SD
